Relations of Homo sapiens FIG4 in PathBank, through Pathway Commons
These relations were computed from reaction records, so a cited paper may support only one of the underlying steps.

FIG4 catalyses a step that follows the step catalysed by SYNJ1.
FIG4 catalyses a step that precedes the step catalysed by PIP4K2A [PMID 2538472, 9367159, 17556371]; PIP5K1A.